Piceatannol Attenuates Renal Fibrosis Induced by Unilateral Ureteral Obstruction via Downregulation of Histone Deacetylase 4/5 or p38-MAPK Signaling
Piceatannol Attenuates Renal Fibrosis Induced by Unilateral Ureteral Obstruction via Downregulation of Histone Deacetylase 4/5 or p38-MAPK Signaling. Sin Young Choi, et al. PLoS One. 2016;11(11):e0167340. PMC5130266, Fig 10

Fibrotic stress such as UUO can induce TGF-β1 expression, which causes phosphorylation and upregulation of Smad2/3 or MAPK (JNK2, ERK1/2, or p38) protein expression. It also increases the expression of class II HDACs (HDAC4/5). Piceatannol attenuates the activation of p38-MAPK signaling and the increased HDAC4/5 expression, but not the activation of the TGF-β1/Smad3 signaling pathway. However, whether a direct association between HDAC4/5 and MAPK signaling or between HDAC4/5 and renal fibrosis exists remains unknown. TβRII and TβRI indicate TGFβ receptor II and TGFβ receptor I, respectively.

Text mining of the figure suggests these Homo sapiens genes: SMAD2, SMAD3, HDAC4, HDAC5
